Superoxides
Ctenopharyngodon idella, Comparative Toxicogenomics Database, MeSH D013481

Effects on cell and tissue processes:
- [Folic Acid affects superoxide anion generation] which affects the abundance of Superoxides, in Intestines (PMID 26968494)
